L-asparagine + O2 + H2O = 2-oxosuccinamate + H2O2 + NH4(+)
Rhea reaction RHEA:61224

Left side:
- L-asparagine [L-asparagine zwitterion]: CHEBI:58048; formula C4H8N2O3, charge 0; SMILES NC(=O)C[C@H]([NH3+])C(=O)[O-]
- O2 [dioxygen]: CHEBI:15379; formula O2, charge 0; SMILES O=O
- H2O [water]: CHEBI:15377; formula H2O, charge 0; SMILES O
Right side:
- 2-oxosuccinamate: CHEBI:57735; formula C4H4NO4, charge -1; SMILES NC(=O)CC(=O)C(=O)[O-]
- H2O2 [hydrogen peroxide]: CHEBI:16240; formula H2O2, charge 0; SMILES OO
- NH4(+) [ammonium]: CHEBI:28938; formula H4N, charge 1; SMILES [NH4+]
Reaction SMILES (left to right): NC(=O)C[C@H]([NH3+])C(=O)[O-].O=O.[H]O[H]>>NC(=O)CC(=O)C(=O)[O-].[H]OO[H].[H][N+]([H])([H])[H]
Status: approved, chemically balanced.
Gene Ontology function: GO:0001716 L-amino-acid oxidase activity
Specific form of: an L-alpha-amino acid + O2 + H2O = a 2-oxocarboxylate + H2O2 + NH4(+) (RHEA:13781)

Enzymes curated in Swiss-Prot (4 proteins, 4 organisms):
- Bungarus fasciatus (Banded krait) (Pseudoboa fasciata): L-amino-acid oxidase (A8QL52; experimental; PMID:19393676)
- Hebeloma cylindrosporum: L-amino-acid oxidase 4 (S4S6Z0; physiological direction left-to-right; experimental; PMID:30631897, PMID:32852125, PMID:39152524)
- Rhodococcus opacus (Nocardia opaca): L-amino acid oxidase (Q8VPD4; experimental)
- Vipera berus berus (Common viper): L-amino-acid oxidase (P0C2D7; experimental; PMID:16574513)

Literature: PMID:39152524, PMID:24738050
